A compound

Properties
Formula: C28H32O14
Exact mass: 592.1792
Mol weight: 592.54

Reactions
2 1-O-Sinapoyl-beta-D-glucose <=> this compound + D-Glucose (R00063, EC 2.3.1.103)

This compound is 1,2-Bis-O-sinapoyl-beta-D-glucose.
KEGG compound C04275
Also called: 1,2-Bis-O-sinapoyl-beta-D-glucoside

Cross-references
PubChem: 6938
NIKKAJI: J2.749.615F
